Relations of Homo sapiens ST7-OT4 in Comparative Toxicogenomics Database, through Pathway Commons

ST7-OT4 is affected by aflatoxin B1 [PMID 27153756].